Carbohydrate acid metabolism: steps and enzymes across species

Class: Carbohydrate acid metabolism. Curated in 2 organisms.

Members:
- L-threo-3-deoxy-hexylosonate aldolase (EC 4.1.2.54), 2 proteins: 2-dehydro-3-deoxy-L-galactonate = L-glyceraldehyde + pyruvate
- D-galacturonate reductase (EC 1.1.1.365), 1 protein: L-galactonate + NADP(+) = aldehydo-D-galacturonate + NADPH + H(+)
- D/L-glyceraldehyde reductase (EC 1.1.1.372), 1 protein: glycerol + NADP(+) = L-glyceraldehyde + NADPH + H(+); glycerol + NADP(+) = D-glyceraldehyde + NADPH + H(+)
- L-galactonate dehydratase (EC 4.2.1.146), 1 protein: L-galactonate = 2-dehydro-3-deoxy-L-galactonate + H2O
